Possible Homo sapiens genes, matched automatically to the figure's text: EGFR, TSC2, MTOR

Caption: Signal transduction pathway mediated by epidermal growth factor receptor (EGFR). The interaction with ligand that occurs in the extracellular portion of the EGFR family induces the formation of a functionally active EGFR–EGFR homodimer or of an EGFR–human epidermal receptor 2 (HER2), EGFR–HER3 or EGFR–HER4 heterodimer. As explained in the text, this results in conformational changes that allow the EGFR tyrosine kinase to be activated with the phosphorylation of specific tyrosine residues within the EGFR intracellular carboxyl-terminal domain. Phosphorylated tyrosine residues trigger a complex programme of intracellular signals to the cytoplasm and then to the nucleus that stimulates cell proliferation, loss of differentiation, invasion and angiogenesis, and blocks the apoptosis.
Paper: Anti-epidermal growth factor receptor monoclonal antibodies in cancer therapy. E Martinelli, et al. Clin Exp Immunol. 2009 Oct;158(1):1-9. PMC2759052, F1
Pathway figure: Signal transduction pathway mediated by epidermal growth factor receptor (EGFR)
